Pathway: oxalate degradation
Organism: Shigella boydii serotype 4 (strain Sb227)

Class: Metabolic intermediate degradation

Sub-pathway: CO(2) and formate from oxalate
Step 1 of 2: Formyl-CoA:oxalate CoA-transferase, gene frc (SBO_2400), UniProt Q31Y97, EC 2.8.3.16
  formyl-CoA + oxalate = oxalyl-CoA + formate [RHEA:16545]
  Function: Involved in the catabolism of oxalate and in the adapatation to low pH via the induction of the oxalate-dependent acid tolerance response (ATR). Catalyzes the transfer of the CoA moiety from formyl-CoA to oxalate (By similarity).
  Evidence for the pathway: by sequence model
